A KEGG ortholog group

Functional classification:
- KEGG Orthology (KO) > Brite Hierarchies > Protein families: genetic information processing > Mitochondrial biogenesis
- KEGG Orthology (KO) > Brite Hierarchies > Protein families: signaling and cellular processes > Transporters
- Mitochondrial biogenesis > Mitochondrial quality control factors > Regulator of mitochondrial biogenesis > Proteins involved in Fe-S cluster biogenesis
- Transporters > Solute carrier family (SLC) > SLC56: Sideroflexin

Name of this ortholog: sideroflexin-1/3
KEGG ortholog K23500
Symbol: SFXN1_3

Genes in model organisms:
- Homo sapiens (human): SFXN3, SFXN1
- Mus musculus (house mouse): Sfxn1, Sfxn3
- Drosophila melanogaster (fruit fly): Sfxn1-3
- Caenorhabditis elegans (nematode): sfxn-1.1, sfxn-1.4, sfxn-1.2, sfxn-1.5, sfxn-1.3
- Rattus norvegicus (rat): Sfxn1, Sfxn3
- Danio rerio (zebrafish): sfxn1, sfxn3

Cross-references:
- GO: 0022889
- TC: 2.A.54.1.1 2.A.54.1.6

References:
- Kory N et al. SFXN1 is a mitochondrial serine transporter required for one-carbon metabolism. Science 362:eaat9528 (2018) doi:10.1126/science.aat9528
